D-mannose degradation

Organism: Homo sapiens
Source: HumanCyc (Pathway Commons 12) MANNCAT-PWY

Steps:

Reaction 1: D-fructose 6-phosphate → alpha-D-mannose-6-phosphate
Equation: alpha-D-mannose-6-phosphate <=> D-fructose 6-phosphate
Location: cytosol
Catalysed by: PMI (MPI) (EC 5.3.1.8)

Genes (1): MPI